# membrane fusion protein PltH
KEGG ortholog K25190
Symbol: pltH
